Curated chemical-gene interactions, Comparative Toxicogenomics Database
Organism: organism not stated

Interactions in context:
- the compound inhibits the reaction [ACHE protein results in increased hydrolysis of acetylthiocholine iodide] (PMID 20466535)

Compound: phoxim (MeSH C003135)
